Glycolysis in Acidothermus cellulolyticus (strain ATCC 43068 / DSM 8971 / 11B)

Class: Carbohydrate degradation

Sub-pathway: pyruvate from D-glyceraldehyde 3-phosphate
Step 4 of 5: Enolase, gene eno (Acel_1909), UniProt A0LW71, EC 4.2.1.11
  (2R)-2-phosphoglycerate = phosphoenolpyruvate + H2O [RHEA:10164]
  Cofactors: Mg(2+)
  Location: Cytoplasm. Secreted. Cell surface
  Function: Catalyzes the reversible conversion of 2-phosphoglycerate (2-PG) into phosphoenolpyruvate (PEP). It is essential for the degradation of carbohydrates via glycolysis.
  Evidence for the pathway: by sequence model
